Caption: Biosynthetic pathway of bacterial PK-IIs. (A) The general overview of PK-II biosynthesis showing four phases and enzymes involved in each phase. Medermycin belonging to the BIQ subclass was used as the example compound; (B) Combinations of enzymes required for the “immediate tailoring” phase in the biosynthesis of four common PK-II core structures. Gene function abbreviations: C9KR — ketoreductases for C-9 ketoreduction; AroCycN1-C — bifunctional (didomain) AroCyc enzymes; AroCycN2 — monofunctional AroCyc enzymes that are members of the SRPBCC superfamily; Cyc1 — TcmI-like polyketide cyclases; Cyc2 — TcmJ-like polyketide cyclases; Cyc3 — proteins that are members of the NTF-2 superfamily; Cyc5 — cyclases that are members of the metallo β-lactamase superfamily; C3KR — ketoreductases for C-3 ketoreduction; MOX1 — PdmH-like monooxygenase;, MOX2 — PdmI-like monooxygenase;, and pen19KR — ketoreductases for PEN C-19 ketoreduction., The color codes are showing the reaction sites corresponding to each enzyme.
Paper: Biosynthesis of Diverse Type II Polyketide Core Structures in Streptomyces coelicolor M1152. Xuechen Zhu, et al. ACS Synth Biol. ;10(2):243-251. PMC8843011, F1
Pathway figure: Biosynthesis of Diverse Type II Polyketide Core Structures in Streptomyces coelicolor M1152
